Burn wound healing
Mus musculus pathway, WikiPathways WP5056
Classified as: fibroblast; cell-extracellular matrix signaling pathway; immune response pathway; endothelial cell; myofibroblast cell; keratinocyte

This pathway is part of a systematic review on currently known molecular players in burn wound healing in mammalians.

Steps of the pathway (the order is not curated; it follows the arrows of the diagram):
1. Flii -> Acta1 (dashed line)
2. Flii -> Tgfb1 (dashed line)
3. Flii -> Col1a1 (dashed line)
4. Tgfb1 -> Col1a1 (dashed line)
5. Tgfb1 -> L-Hydroxyproline (dashed line)
6. Nlrp3 -> Il6 RNA (dashed line)
7. Nlrp3 -> Tgfb1 (dashed line)
8. Nlrp3 -> Ccl2 RNA (dashed line)
9. Nlrp3 -> S100a8 RNA (dashed line)
10. Nlrp3 -> Fgf2 RNA (dashed line)
11. Nlrp3 -> Vegfa (dashed line)
12. Nlrp3 -| Tnf (dashed line)
13. Vegfa -> NO (dashed line)
14. EPO -> Pecam1 (dashed line)
15. EPO -> L-Hydroxyproline (dashed line)
16. EPO -> Vegfa (dashed line)
17. EPO -> Nos3 (dashed line)
18. EPO -> Nos2 (dashed line)
19. PDRN (Lig1) -> Vegfa (dashed line)
20. PDRN (Lig1) -| Tnf (dashed line)
21. PDRN (Lig1) -> Nos3 (dashed line)
22. PDRN (Lig1) -> Fn1 (dashed line)
23. PDRN (Lig1) -> Nos2 (dashed line)
24. PDRN (Lig1) -> Lama1 (dashed line)

Also drawn, without a connecting line: Hbegf; Prodh2; Tgfbrap1; Gja1; Il1b RNA; Il18 RNA; TP53; CCND1

Gene products (26): Vegfa, Lig1, Nos3, EPO, Lama1, FN1, Col1a1, Tnf, Hbegf, Tgfb1, Pecam1, Tgfbrap1, Nos2, Flii, Acta1, Gja1, Prodh2, Il6, Ccl2, Fgf2, S100a8, Nlrp3, Il1b, Il18, TP53, Ccnd1

Small molecules: L-Hydroxyproline, NO

Diagram labels: Upregulated Genes; Up-& Down- regulated Genes
Notes on components:
- PDRN (Lig1): Polydeoxyribonucleotide (PDRN)
- PDRN (Lig1): Protein-ID might be incorrect, as the manuscript does not specify the compound for treatment
- Prodh2: Hydroxyproline
- TP53: Cavia Percellus
- CCND1: Cavia Percellus
Literature for components:
- Vegfa: PMID 16484928, 12682466, 18434887, 31843468
- PDRN (Lig1): PMID 18434887
- Nos3: PMID 16484928, 18434887
- L-Hydroxyproline: PMID 16484928, 11733365
- EPO: PMID 16484928
- Lama1: PMID 18434887
- Fn1: PMID 18434887
- Col1a1: PMID 11733365, 26521845
- Tnf: PMID 18434887, 31843468
- Hbegf: PMID 11882801
- Tgfb1: PMID 11733365, 26521845, 31843468
- NO: PMID 12682466
- Pecam1: PMID 16484928, 18434887
- Tgfbrap1: PMID 11882801
- Nos2: PMID 16484928, 18434887
- Flii: PMID 26521845
- Acta1: PMID 26521845, 17650103, 18434887
- Gja1: PMID 15927148
- Prodh2: PMID 17650103
- Il6 RNA: PMID 31843468
- Ccl2 RNA: PMID 31843468
- Fgf2 RNA: PMID 31843468
- S100a8 RNA: PMID 31843468
- Nlrp3: PMID 31843468
- Il1b RNA: PMID 31843468
- Il18 RNA: PMID 31843468
- TP53: PMID 10354018
- CCND1: PMID 9261693
References:
- Galeano M et al. (2006) Recombinant human erythropoietin improves angiogenesis and wound healing in experimental burn wounds. Crit Care Med. PMID 16484928
- (2016) Protective role of microRNA-29a in denatured dermis and skin fibroblast cells after thermal injury Biol.Open. PMID 26794609
- Nagata M et al. (1999) Apoptosis and p53 protein expression increase in the process of burn wound healing in guinea-pig skin. Br J Dermatol. PMID 10354018
- Bitto A et al. (2008) Polydeoxyribonucleotide improves angiogenesis and wound healing in experimental thermal injury. Crit Care Med. PMID 18434887
- Davis TA et al. (2007) Differential cutaneous wound healing in thermally injured MRL/MPJ mice. Wound Repair Regen. PMID 17650103
- Galeano M et al. (2003) Effect of recombinant adeno-associated virus vector-mediated vascular endothelial growth factor gene transfer on wound healing after burn injury. Crit Care Med. PMID 12682466
- Cameron AM et al. (2016) Flightless I is a key regulator of the fibroproliferative process in hypertrophic scarring and a target for a novel antiscarring therapy. Br J Dermatol. PMID 26521845
- Yang L et al. (2001) Healing of burn wounds in transgenic mice overexpressing transforming growth factor-beta 1 in the epidermis. Am J Pathol. PMID 11733365
- Vinaik R et al. (2020) NLRP3 inflammasome activity is required for wound healing after burns. Transl Res. PMID 31843468
- Cribbs RK et al. (2002) Endogenous production of heparin-binding EGF-like growth factor during murine partial-thickness burn wound healing. J Burn Care Rehabil. PMID 11882801
- DeCherney AH et al. (1997) Expression of cyclin protein after thermal skin injury in a guinea pig model. J Burn Care Rehabil. PMID 9261693
- Coutinho P et al. (2005) Limiting burn extension by transient inhibition of Connexin43 expression at the site of injury. Br J Plast Surg. PMID 15927148